probable transcriptional regulator (PA3034)

Organism: Pseudomonas aeruginosa PAO1
Location: Cytoplasmic
Specific function: DNA binding

Gene Ontology:
Function: DNA binding